Organism: Homo sapiens
Source: DisGeNet, disease

Members (2):
1. DYNC1H1, SMN1

Category: Spinal Muscular Atrophies of Childhood